Organism: Haemophilus influenzae (strain 86-028NP)

Sub-pathway: UDP from UMP (UMPK route)
Step 1 of 1: Uridylate kinase, gene pyrH (NTHI1225), UniProt Q4QLM2, EC 2.7.4.22
  UMP + ATP = UDP + ADP [RHEA:24400]
  Regulation: Allosterically activated by GTP. Inhibited by UTP.
  Location: Cytoplasm
  Evidence for the pathway: by sequence model

Sub-pathway: CTP from UDP
Step 2 of 2: CTP synthase, gene pyrG (NTHI1238), UniProt Q4QLL2, EC 6.3.4.2
  UTP + L-glutamine + ATP + H2O = CTP + L-glutamate + ADP + phosphate + 2 H(+) [RHEA:26426]
  L-glutamine + H2O = L-glutamate + NH4(+) [RHEA:15889]
  UTP + NH4(+) + ATP = CTP + ADP + phosphate + 2 H(+) [RHEA:16597]
  Regulation: Allosterically activated by GTP, when glutamine is the substrate; GTP has no effect on the reaction when ammonia is the substrate. The allosteric effector GTP functions by stabilizing the protein conformation that binds the tetrahedral intermediate(s) formed during glutamine hydrolysis. Inhibited by the product CTP, via allosteric rather than competitive inhibition.
  Function: Catalyzes the ATP-dependent amination of UTP to CTP with either L-glutamine or ammonia as the source of nitrogen. Regulates intracellular CTP levels through interactions with the four ribonucleotide triphosphates.
  Evidence for the pathway: by sequence model

Pathway: CTP biosynthesis via de novo pathway (pyrimidine metabolism) in Haemophilus influenzae (strain 86-028NP).
